References for The LMxysn (LMxysn) Family (TC 8.A.200)
======================================================

Jin, F., Y. Feng, C. Chen, H. Yao, R. Zhang, Q. Zhang, F. Meng, X. Chen, X. Jiao, and Y. Yin. (2022). Transmembrane Protein LMxysn_ of Serovar 4h Is Associated with Bile Salt Resistance and Intestinal Colonization. Microorganisms 10:.